Causal activity model. Organism: Saccharomyces cerevisiae S288C.

Other statements:
- HRR25 (located in P-body) [PMID 29915153]

Gene products: HRR25

Model: HRR25 Scer at P-bodies during meiosis